MNXR159541: reaction in the MetaNetX namespace

Reaction: pyruvate (MNXM23) [side 1] + 2(alpha-D-Mannosyl-6-phosphate)-D-glycerate (MNXM734566) [side 1] + phosphate (MNXM9) [side 1] = 2(alpha-D-Mannosyl-6-phosphate)-D-glycerate (MNXM734566) [side 2] + phosphoenolpyruvate (MNXM73) [side 1] + H2O (WATER) [side 1]
Mass and charge balanced. Transport between compartments.

The same reaction in each source database:
- BiGG MAN6Gpts: 3 H+ [cytosol] + 2(alpha-D-Mannosyl-6-phosphate)-D-glycerate [cytosol] + Phosphate [cytosol] + Pyruvate [cytosol] = H2O H2O [cytosol] + Phosphoenolpyruvate [cytosol] + 2(alpha-D-Mannosyl-6-phosphate)-D-glycerate [extracellular]
